# dcc
Organism: Homo sapiens
Source: HPMR, functional category of intercellular communication
Parent category: receptor

Members (4):
- BOC, CDON, DCC, NEO1